Serotonin receptor 2 and STAT3 signaling
Organism: Bos taurus. WikiPathways WP3115.
This pathway was inferred from Homo sapiens pathway WP733 with a 100.0% conversion rate.
Classified as: serotonin signaling pathway; neuron

This pathway depicts the downstream signaling of serotonin via receptor 2A, resulting in the activation of STAT3.

Steps of the pathway (the order is not curated; it follows the arrows of the diagram):
1. serotonin -> HTR2A (Direct Regulation serotonin --+> HTR2A; 8808177 (Organ: blood vessel, CellType: neural) Stimulation of the 5-HT2A receptors by serotonin has been reported to exert an excitatory effect on neocortical neurons in rats and mice, to facilitate ischaemia-induced release of excitatory amino acids and to mediate the vasomotor constrictor component of the response of blood vessels to 5-HT. 5-HT2A receptor antagonists have, therefore, been proposed as potential protectants against the effects of cerebral ischaemia. 14654098 (Organ: hippocampal, CellType: neural) High doses of 5-HT also recruited both 5-HT2 and 5-HT3 receptors, causing an increase in the rate and amplitude of sIPSCs. cOA (1 microM), in the presence of Y 25130, failed to potentiate the 5-HT2 receptor induced enhancement of sIPSCs. 11157082 Since 5-HT enhances GABA release ( Liu and Alreja 1997 ), 5-HT2A receptor blockade of clozapine may directly reduce pallidal GABA release. 10431683 Mirtazapine is an atypical antidepressant with alpha 2 adrenergic antagonist and serotonin 5-HT2 and 5-HT3 receptor-blocking activity. 8627578 Neomycin (3 mM) inhibited maximal 5-HT-induced contraction by approximately 50% without inhibiting [3H]5-HT binding to 5-HT2A receptors. 9016798 (Tissue: crypt) Superfusing 5-HT (10 microM) in the bath solution increased both K+ and Cl- currents, which were antagonized by the presence of ketanserin (1 microM), a selective 5-HT2A antagonist, in the bath solution. 9272731 (Tissue: mesangia) The L-type channel blocker verapamil, however, dose-dependently (0.1-10 microM) and specifically inhibited 5-HT-elicited Ca2+ signals by interference with binding of 5-HT to 5-HT2A receptors. 5-HT-mediated Ca2+ release was reduced by 80% when protein kinase C was activated by the phorbolester TPA (0.1 microM).; PMID 8808177, 14654098, 11157082, 10431683, 8627578, 9016798, 9272731)
2. HTR2A is required for GNAQ (DirectRegulation HTR2A --+> GNAQ; 9439849 (Organ: hypothalamic, Tissue: cortex) These results suggest that fluoxetine gradually increases the G-protein coupling of 5-HT2A/2C receptors without altering the levels of Gq- or G11-proteins. 12721328 (Organ: hypothalamic, Tissue: cortex, CellType: neural) These fluoxetine-induced changes in 5-HT2A receptor signaling occur without changing the levels of Galphaq or RGS4 proteins.; PMID 9439849, 12721328)
3. HTR2A is linked to JAK2 (Binding HTR2A ---- JAK2; 9169451 The blot showing 5-HT 2A receptor-Jak2 kinase association (Fig. 3 A ) was stripped and reprobed with anti-STAT3 antibody.; PMID 9169451)
4. GNAQ is required for JAK2 (dashed line; Regulation GNAQ --+> JAK2; 15640156 (CellLineName: COS-7) Indeed, transfection of a constitutively activated mutant of Galpha(q) (Q209L) in COS-7 cells demonstrated that Galpha(q) is able to associate and activate JAK2.; PMID 15640156)
5. JAK2 is required for STAT3 (Prot Modification JAK2 --+> STAT3; 15156153 Hes proteins associate with JAK2 and STAT3, and facilitate complex formation between JAK2 and STAT3, thus promoting STAT3 phosphorylation and activation. 15688010 Tkip also inhibited constitutive (DU145) and IL-6-induced (LNCaP) activation of STAT3, consistent with the fact that STAT3 activation is mediated by JAK2. 11708838 (Organ: heart, CellLineName: IPC) The results demonstrated extensive phosphorylation of JAK2 and STAT3 in the IPC hearts which was almost completely abolished by an inhibitor of JAK2, AG490. 15155836 (Organ: kidney, CellLineName: 293) Inhibition of c-Src and Janus kinase 2 and 3 activities abolished STAT3 activation induced by Galpha14QL, but no physical association between Galpha14QL and c-Src could be detected by coimmunoprecipitation. 15650183 (Organ: liver) Using a series of inhibitors and dominant negative mutants, we show that HCV-induced activation of STAT-3 is mediated by oxidative stress and influenced by the activation of cellular kinases, including p38 mitogen-activated protein kinase, JNK, JAK-2, and Src. 15151905 (Tissue: endothelial) IL-6 treatment increased the phosphorylation of JAK2, an upstream activator of STAT3. 10891587 (Organ: brain, Tissue: glia, CellType: neural) The PSD fraction also had a janus kinase 2 (Jak2)-like molecule, Jak2, believed to phosphorylate Stat3.; PMID 15156153, 15688010, 11708838, 15155836, 15650183, 15151905, 10891587)

Gene products (4): HTR2A, JAK2, GNAQ, STAT3

Small molecules: serotonin

Notes on components:
- HTR2A: 5-hydroxytryptamine (serotonin) receptor 2A
- JAK2: Janus kinase 2
- GNAQ: guanine nucleotide binding protein, alpha q polypeptide
- STAT3: signal transducer and activator of transcription
References:
- Piera MJ et al. (1995) Lack of efficacy of 5-HT2A receptor antagonists to reduce brain damage after 3 minutes of transient global cerebral ischaemia in gerbils. Fundam Clin Pharmacol. PMID 8808177
- Ni CW et al. (2004) Interleukin-6-induced JAK2/STAT3 signaling pathway in endothelial cells is suppressed by hemodynamic flow. Am J Physiol Cell Physiol. PMID 15151905
- Guillet-Deniau I et al. (1997) Identification and localization of a skeletal muscle secrotonin 5-HT2A receptor coupled to the Jak/STAT pathway. J Biol Chem. PMID 9169451
- Li Q et al. (1997) Fluoxetine gradually increases [125I]DOI-labelled 5-HT2A/2C receptors in the hypothalamus without changing the levels of Gq- and G11-proteins. Brain Res. PMID 9439849
- Goppelt-Struebe M et al. (1997) Mechanisms of serotonin-induced Ca2+ responses in mesangial cells. Naunyn Schmiedebergs Arch Pharmacol. PMID 9272731
- Damjanoska KJ et al. (2003) Chronic fluoxetine differentially affects 5-hydroxytryptamine (2A) receptor signaling in frontal cortex, oxytocin- and corticotropin-releasing factor-containing neurons in rat paraventricular nucleus. J Pharmacol Exp Ther. PMID 12721328
- Imada-Shirakata Y et al. (1997) Serotonin activates electrolyte transport via 5-HT2A receptor in rat colonic crypt cells. Biochem Biophys Res Commun. PMID 9016798
- Cox DA et al. (1996) Neomycin selectively inhibits 5-hydroxytryptamine-induced contraction in the guinea pig trachea. J Pharmacol Exp Ther. PMID 8627578
- Murata S et al. (2000) Occurrence of a transcription factor, signal transducer and activators of transcription 3 (Stat3), in the postsynaptic density of the rat brain. Brain Res Mol Brain Res. PMID 10891587
- Hattori R et al. (2001) Role of STAT3 in ischemic preconditioning. J Mol Cell Cardiol. PMID 11708838
- Ferrand A et al. (2005) A novel mechanism for JAK2 activation by a G protein-coupled receptor, the CCK2R: implication of this signaling pathway in pancreatic tumor models. J Biol Chem. PMID 15640156
- Kamakura S et al. (2004) Hes binding to STAT3 mediates crosstalk between Notch and JAK-STAT signalling. Nat Cell Biol. PMID 15156153
- Butts DA et al. (2001) The information content of spontaneous retinal waves. J Neurosci. PMID 11157082
- Waris G et al. (2005) Hepatitis C virus (HCV) constitutively activates STAT-3 via oxidative stress: role of STAT-3 in HCV replication. J Virol. PMID 15650183
- Boyarsky BK et al. (1999) Sexual functioning in depressed outpatients taking mirtazapine. Depress Anxiety. PMID 10431683
- Flowers LO et al. (2005) A SOCS-1 peptide mimetic inhibits both constitutive and IL-6 induced activation of STAT3 in prostate cancer cells. Oncogene. PMID 15688010
- Dougalis A et al. (2004) The sleep inducing brain lipid cis-oleamide (cOA) does not modulate serotonergic transmission in the CA1 pyramidal neurons of the hippocampus in vitro. Neuropharmacology. PMID 14654098
- Lo RK et al. (2004) Signal transducer and activator of transcription 3 activation by the delta-opioid receptor via Galpha14 involves multiple intermediates. Mol Pharmacol. PMID 15155836